MNXR129943: reaction in the MetaNetX namespace

Reaction: SSKQ-N-(2,4-dinitrophenyl)ethylenediamine + 2-Aminobenzoyl-KYR = 2-Aminobenzoyl-KYRSSKQ-N-(2,4-dinitrophenyl)ethylenediamine + H2O
Not balanced or not checked.
Compounds:
- SSKQ-N-(2,4-dinitrophenyl)ethylenediamine (MNXM162280; sabiorkM:25604)
- 2-Aminobenzoyl-KYR (MNXM165804; sabiorkM:25659)
- 2-Aminobenzoyl-KYRSSKQ-N-(2,4-dinitrophenyl)ethylenediamine (MNXM165805; sabiorkM:25660)
- H2O (WATER; mnx:WATER), H2O, charge 0, SMILES [H]O[H]
EC numbers: 3.4.21

The same reaction in each source database:
- SABIO-RK 10679: H2O + 2-Aminobenzoyl-KYRSSKQ-N-(2,4-dinitrophenyl)ethylenediamine = SSKQ-N-(2,4-dinitrophenyl)ethylenediamine + 2-Aminobenzoyl-KYR
